MNXR151839: UDP-N-acetylmuramoyl-L-alanyl-gamma-D-glutamyl-L-lysyl-D-alanyl-D-alanine carboxypeptidase

Reaction: D-alanine + UDP-N-acetyl-alpha-D-muramoyl-L-alanyl-gamma-D-glutamyl-L-lysyl-D-alanine = UDP-N-acetyl-alpha-D-muramoyl-L-alanyl-gamma-D-glutamyl-L-lysyl-D-alanyl-D-alanine + H2O
Mass and charge balanced.
Compounds:
- D-alanine (MNXM1105731; chebi:57416), C3H7NO2, charge 0, SMILES C[C@@H]([NH3+])C(=O)[O-]
- UDP-N-acetyl-alpha-D-muramoyl-L-alanyl-gamma-D-glutamyl-L-lysyl-D-alanine (MNXM91324; chebi:232760), C37H57N8O25P2, charge -3, SMILES CC(=O)N[C@H]1[C@@H](OP(=O)([O-])OP(=O)([O-])OC[C@H]2O[C@@H](N3C=CC(=O)NC3=O)[C@H](O)[C@@H]2O)O[C@H](CO)[C@@H](O)[C@@H]1O[C@H](C)C(=O)N[C@@H](C)C(=O)N[C@H](CCC(=O)N[C@@H](CCCC[NH3+])C(=O)N[C@H](C)C(=O)[O-])C(=O)[O-]
- UDP-N-acetyl-alpha-D-muramoyl-L-alanyl-gamma-D-glutamyl-L-lysyl-D-alanyl-D-alanine (MNXM730303; chebi:70758), C40H62N9O26P2, charge -3, SMILES CC(=O)N[C@H]1[C@@H](OP(=O)([O-])OP(=O)([O-])OC[C@H]2O[C@@H](N3C=CC(=O)NC3=O)[C@H](O)[C@@H]2O)O[C@H](CO)[C@@H](O)[C@@H]1O[C@H](C)C(=O)N[C@@H](C)C(=O)N[C@H](CCC(=O)N[C@@H](CCCC[NH3+])C(=O)N[C@H](C)C(=O)N[C@H](C)C(=O)[O-])C(=O)[O-]
- H2O (WATER; mnx:WATER), H2O, charge 0, SMILES [H]O[H]
EC numbers: 3.4.17.14 (zinc D-Ala-D-Ala carboxypeptidase); 3.4.17.8 (muramoylpentapeptide carboxypeptidase)

The same reaction in each source database:
- KEGG R04611 (UDP-N-acetylmuramoyl-L-alanyl-gamma-D-glutamyl-L-lysyl-D-alanyl-D-alanine carboxypeptidase): UDPMurNAc(oyl-L-Ala-D-gamma-Glu-L-Lys-D-Ala-D-Ala) + H2O <=> UDP-N-acetylmuramoyl-L-alanyl-D-glutamyl-L-lysyl-D-alanine + D-Alanine
- MetaCyc 3.4.17.14-RXN: UDP-N-acetyl-alpha-D-muramoyl-L-alanyl-gamma-D-glutamyl-L-lysyl-D-alanyl-D-alanine + H2O => UDP-N-acetyl-alpha-D-muramoyl-L-alanyl-gamma-D-glutamyl-L-lysyl-D-alanine + D-alanine
- Rhea 83151: UDP-N-acetyl-alpha-D-muramoyl-L-alanyl-gamma-D-glutamyl-L-lysyl-D-alanyl-D-alanine + H2O = UDP-N-acetyl-alpha-D-muramoyl-L-alanyl-gamma-D-glutamyl-L-lysyl-D-alanine + D-alanine
- ModelSEED rxn14121 (UDP-N-acetylmuramoyl-L-alanyl-gamma-D-glutamyl-L-lysyl-D-alanyl-D-alanine carboxypeptidase): H2O + UDPMurAc(oyl-L-Ala-D-gamma-Glu-L-Lys-D-Ala-D-Ala) = D-Alanine + UDP-N-acetylmuramoyl-L-alanyl-D-glutamyl-L-lysyl-D-alanine
- ModelSEED rxn18067 (DD-carboxypeptidase; 3.4.17.14-RXN.c; D-alanyl-D-alanine-cleaving carboxypeptidase; DD-carboxypeptidase-transpeptidase; G enzyme; Zn2+ G peptidase, D-alanyl-D-alanine hydrolase; zinc D-Ala-D-Ala carboxypeptidase): H2O + UDPMurAc(oyl-L-Ala-D-gamma-Glu-L-Lys-D-Ala-D-Ala) = D-Alanine + UDP-Mur2Ac(oyl-L-Ala-g-D-Glu-L-Lys-D-Ala)
